Targeting IL-2: an unexpected effect in treating immunological diseases
Targeting IL-2: an unexpected effect in treating immunological diseases. Congxiu Ye, et al. Signal Transduct Target Ther. 2018;3:2. PMC5837126, F3

In the thymus, naive CD4+ T cells transiently express CD25 and respond to IL-2 through the STAT5s signaling pathway, and up regulate CD25 and Foxp3 expressions. Then, they begin to differentiation into mature CD4+ Tregs. Mature CD4+ Tregs emigrate from the thymus and constitutively express CD25 and respond vigorously to IL-2 by up regulating CD25 and becoming activated CD4+ Tregs. CD8+ T cells also respond to IL-2 and become activated CD8+ Tregs. Activated CD4+ Tregs exert their suppressive functions to include a control of local inflammation; b control of autoantibody production; (c) control of T-cell-mediated autoimmunity. However, the mechanisms of the suppressive activity of CD8+ Tregs in vivo remain to be determined

Candidate Homo sapiens genes, from OCR of the figure and alias matching: TGFB3, IL2, TGFB1, TGFB2, FOXP3, CD8A, IL2RG, CD8B, CD4
